SSE2 (SGD:S000000373)
GO-CAM causal activity model. Organism: Saccharomyces cerevisiae S288C.

Annotated activities:
- SSE2 has adenyl-nucleotide exchange factor activity [direct assay: PMID 16688212]
- SSE2 acts in protein refolding [genetic interaction: PMID 16688211]
- SSE2 acts in proteasome-mediated ubiquitin-dependent protein catabolic process [genetic interaction: PMID 29507114]
- SSE2 acts in proteasomal ubiquitin-independent protein catabolic process [genetic interaction: PMID 29507114]
Other statements:
- SSE2 (located in cytoplasm) [high throughput direct assay: PMID 14562095]